anthocyanidin 3-O-glucoside 6''-O-acyltransferase
EC 2.3.1.215
Class: Transferases > Acyltransferases > Transferring groups other than aminoacyl groups
Systematic name: 4-hydroxycinnamoyl-CoA:anthocyanin-3-O-glucoside 6''-O-acyltransferase

## Reaction
4-hydroxycinnamoyl-CoA + an anthocyanidin 3-O-beta-D-glucoside = CoA + an anthocyanidin 3-O-[6-O-(4-hydroxycinnamoyl)-beta-D-glucoside]

## Reactions in KEGG
Cyanidin 3,5-O-diglucoside + p-Coumaroyl-CoA <=> Cyanidin 3-O-(6-O-p-coumaroyl)glucoside-5-O-glucoside + CoA (R06545)
Pelargonidin 3-O-glucoside + Caffeoyl-CoA <=> Pelargonidin 3-O-(6-caffeoyl-beta-D-glucoside) + CoA (R07873)
Pelargonin + Caffeoyl-CoA <=> Pelargonidin 3-O-(6-caffeoyl-beta-D-glucoside) 5-O-beta-D-glucoside + CoA (R07876)
Delphinidin 3-O-glucoside + Caffeoyl-CoA <=> Delphinidin 3-O-(6-caffeoyl-beta-D-glucoside) + CoA (R07926)
Cyanidin 3-O-glucoside + Caffeoyl-CoA <=> Cyanidin 3-(6-p-caffeoyl)glucoside + CoA (R07928)
Cyanidin 3-O-glucoside + p-Coumaroyl-CoA <=> Cyanidin 3-O-(6-O-p-coumaroyl)glucoside + CoA (R06544)
Pelargonidin 3-O-glucoside + p-Coumaroyl-CoA <=> Pelargonidin 3-(6-p-coumaroyl)glucoside + CoA (R07927)
Delphinidin 3-O-glucoside + p-Coumaroyl-CoA <=> Delphinidin 3-(6-p-coumaroyl)glucoside + CoA (R07929)
p-Coumaroyl-CoA + Anthocyanidin 3-O-beta-D-glucoside <=> CoA + Anthocyanidin 3-O-[6-O-(4-hydroxycinnamoyl)-beta-D-glucoside] (R10237)

## Substrates
4-hydroxycinnamoyl-CoA; anthocyanidin 3-O-beta-D-glucoside

## Products
CoA; anthocyanidin 3-O-[6-O-(4-hydroxycinnamoyl)-beta-D-glucoside]

## Pathways
Anthocyanin biosynthesis (map00942)
Biosynthesis of secondary metabolites (map01110)

## Comment
Isolated from the plants Perilla frutescens and Gentiana triflora (clustered gentian). Acts on a range of anthocyanidin 3-O-glucosides, 3,5-di-O-glucosides and cyanidin 3-rutinoside. It did not act on delphinidin 3,3',7-tri-O-glucoside. Recombinant Perilla frutescens enzyme could utilize caffeoyl-CoA but not malonyl-CoA as alternative acyl donor.

## Orthologs
anthocyanidin 3-O-glucoside 6''-O-acyltransferase (K21383)

## History
EC 2.3.1.215 created 2013

## References
Fujiwara H et al. Purification and characterization of anthocyanin 3-aromatic acyltransferase from Perilla frutescens. Plant Sci 137:87-94 (1998)
Yonekura-Sakakibara K et al. Molecular and biochemical characterization of a novel hydroxycinnamoyl-CoA: anthocyanin 3-O-glucoside-6"-O-acyltransferase from Perilla frutescens. Plant Cell Physiol 41:495-502 (2000) PMID:10845463
